Relations of Homo sapiens MIR5009 in Comparative Toxicogenomics Database, through Pathway Commons

MIR5009 is affected by sodium arsenite [PMID 28972549].